# 2-dehydro-3-deoxy-D-arabinonate hydro-lyase (2,5-dioxopentanoate-forming)
KEGG reaction R09186

## Equation
2-Dehydro-3-deoxy-D-xylonate <=> 2,5-Dioxopentanoate + H2O

## Compounds
H2O (C00001, H2O)
2,5-Dioxopentanoate (C00433, C5H6O4)
2-Dehydro-3-deoxy-D-xylonate (C03826, C5H8O5)

## Substrate-product pairs
2,5-Dioxopentanoate / 2-Dehydro-3-deoxy-D-xylonate (RC00429)

## Pathways
Pentose and glucuronate interconversions (map00040)
Ascorbate and aldarate metabolism (map00053)
Metabolic pathways (map01100)

## Enzymes
2-dehydro-3-deoxy-D-arabinonate dehydratase (EC 4.2.1.141)

## Orthologs
2-dehydro-3-deoxy-D-arabinonate dehydratase (kdaD, xacE, K14259)

## Cross-references
RHEA: 35810
